Choloyl-CoA + Taurine = CoA + Taurocholic acid ( Methionine and Cysteine metabolism )

Organism: Homo sapiens
Source: INOH (Pathway Commons 12) MI0029614

Steps:

Step 1: Transference
Inputs: Taurine + Choloyl-CoA
Outputs: Taurocholic acid + CoA
Reversible.
Compartment: cell
Enzyme or catalyst: BAAT
Where:
  CoA = coenzyme A

Participating genes (1): BAAT